Pathway figure: Function and mechanism of exosomal miR-27b in sepsis
Paper: microRNA-27b shuttled by mesenchymal stem cell-derived exosomes prevents sepsis by targeting JMJD3 and downregulating NF-κB signaling pathway. Jia Sun, et al. Stem Cell Res Ther. 2021;12:14. PMC7791667, F6
Possible Homo sapiens genes, matched automatically to the figure's text: IL6, TNF, KDM6B, NFKB1, NFKB2, REL, RELA, RELB

Caption: Schematic diagram of the function and mechanism of exosomal miR-27b in sepsis. JMJD3 can be transferred into nucleus through cytoplasm and nucleus and promote the demethylation of H3K27me3 by recruiting NF-κB, thus activating the transcription of TNF-α/IL-β/IL-6 to increase the expression of these target proteins. However, miR-27b loaded in the exosomes secreted by MSCs binds to the mRNA of JMJD3 in the target cells after membrane fusion and inhibits the expression of JMJD3 protein, thus suppressing the expression of inflammatory factors. GSK-J4, a pharmacological inhibitor of JMJD3, has similar effects
